MNXR201944: reaction in the MetaNetX namespace

Reaction: CTP (MNXM1103718) [side 1] + dCDP (MNXM411) [side 2] = CTP (MNXM1103718) [side 2] + dCDP (MNXM411) [side 1]
Mass and charge balanced. Transport between compartments.
Compounds:
- CTP (MNXM1103718; chebi:37563), C9H12N3O14P3, charge -4, SMILES NC1=NC(=O)N([C@@H]2O[C@H](COP(=O)([O-])OP(=O)([O-])OP(=O)([O-])[O-])[C@@H](O)[C@H]2O)C=C1
- dCDP (MNXM411; chebi:58593), C9H12N3O10P2, charge -3, SMILES NC1=NC(=O)N([C@H]2C[C@H](O)[C@@H](COP(=O)([O-])OP(=O)([O-])[O-])O2)C=C1

The same reaction in each source database:
- Rhea 73611: dCDP(in) + CTP(out) = dCDP(out) + CTP(in)
